Pathway: adenosylcobalamin biosynthesis
Organism: Chlorobium limicola (strain DSM 245 / NBRC 103803 / 6330)

Class: Cofactor biosynthesis

Member: Cobalt transport protein CbiM, gene cbiM (Clim_1060), UniProt B3EC54
  Location: Cell inner membrane; Multi-pass membrane protein
  Function: Part of the energy-coupling factor (ECF) transporter complex CbiMNOQ involved in cobalt import.
  Evidence for the pathway: by sequence model
